EC 2.3.1.274: phosphate acyltransferase (part 2 of 2)

Other names: acyl-[acyl-carrier-protein]--phosphate acyltransferase; acyl-ACP phosphotransacylase; phosphate-acyl-ACP acyltransferase
Class: Transferases (EC 2.-.-.-) > Acyltransferases (EC 2.3.-.-) > Transferring groups other than amino-acyl groups (EC 2.3.1.-)
Reaction catalysed:
- a fatty acyl-[ACP] + phosphate = an acyl phosphate + holo-[ACP]
Rhea reactions: a fatty acyl-[ACP] + phosphate = an acyl phosphate + holo-[ACP] (RHEA:42292)
Comments:
- The enzyme, found in bacteria, catalyzes the synthesis of fatty acyl-phosphate from acyl-[acyl carrier protein], a step in the most widely distributed bacterial pathway for the initiation of phospholipid formation.
- While the activity is modestly enhanced by Mg(2+), the enzyme does not require a divalent cation.
- Formerly EC 2.3.1.n2.
Pathways recorded on its proteins:
- Lipid metabolism; phospholipid metabolism (571)

- Leptospira biflexa serovar Patoc (strain Patoc 1 / ATCC 23582 / Paris): plsX (B0SM41)
- Leptospira borgpetersenii serovar Hardjo-bovis (strain L550): plsX (Q04ZI9)
- Leptospira interrogans serogroup Icterohaemorrhagiae serovar Lai (strain 56601): plsX (Q8F6N9)
- Leptospira interrogans serogroup Icterohaemorrhagiae serovar copenhageni (strain Fiocruz L1-130): plsX (Q72PM6)
- Leuconostoc citreum (strain KM20): plsX (B1MXM8)
- Leuconostoc mesenteroides subsp. mesenteroides (strain ATCC 8293 / DSM 20343 / BCRC 11652 / CCM 1803 / JCM 6124 / NCDO 523 / NBRC 100496 / NCIMB 8023 / NCTC 12954 / NRRL B-1118 / 37Y): plsX (Q03YS1)
- Levilactobacillus brevis (strain ATCC 367 / BCRC 12310 / CIP 105137 / JCM 1170 / LMG 11437 / NCIMB 947 / NCTC 947) (Lactobacillus brevis): plsX (Q03RT4)
- Ligilactobacillus salivarius (strain UCC118) (Lactobacillus salivarius): plsX (Q1WUA2)
- Limosilactobacillus fermentum (strain NBRC 3956 / LMG 18251) (Lactobacillus fermentum): plsX (B2GD44)
- Limosilactobacillus reuteri (strain DSM 20016) (Lactobacillus reuteri): plsX (A5VKP4)
- Limosilactobacillus reuteri subsp. reuteri (strain JCM 1112) (Lactobacillus reuteri): plsX (B2G828)
- Listeria innocua serovar 6a (strain ATCC BAA-680 / CLIP 11262): plsX (Q92AJ9)
- Listeria monocytogenes serotype 4a (strain HCC23): plsX (B8DDU3)
- Listeria monocytogenes serotype 4b (strain CLIP80459): plsX (C1KWA8)
- Listeria monocytogenes serotype 4b (strain F2365): plsX (Q71YK7)
- Listeria monocytogenes serovar 1/2a (strain ATCC BAA-679 / EGD-e): plsX (Q8Y688)
- Listeria welshimeri serovar 6b (strain ATCC 35897 / DSM 20650 / CCUG 15529 / CIP 8149 / NCTC 11857 / SLCC 5334 / V8): plsX (A0AJR4)
- Lysinibacillus sphaericus (strain C3-41): plsX (B1HQG9)
- Macrococcoides caseolyticum (strain JCSC5402) (Macrococcus caseolyticus): plsX (B9EBB0)
- Magnetococcus marinus (strain ATCC BAA-1437 / JCM 17883 / MC-1): plsX (A0L860)
- Malacoplasma penetrans (strain HF-2) (Mycoplasma penetrans): plsX (Q8EW41)
- Mannheimia succiniciproducens (strain KCTC 0769BP / MBEL55E): plsX (Q65RD3)
- Maricaulis maris (strain MCS10) (Caulobacter maris): plsX (Q0APH1)
- Marinobacter nauticus (strain ATCC 700491 / DSM 11845 / VT8) (Marinobacter aquaeolei): plsX (A1U1T2)
- Mesoplasma florum (strain ATCC 33453 / NBRC 100688 / NCTC 11704 / L1) (Acholeplasma florum): plsX (Q6F1N6)
- Mesorhizobium japonicum (strain LMG 29417 / CECT 9101 / MAFF 303099) (Mesorhizobium loti (strain MAFF 303099)): plsX (Q982Z9)
- Methylibium petroleiphilum (strain ATCC BAA-1232 / LMG 22953 / PM1): plsX (A2SDF8)
- Methylobacillus flagellatus (strain ATCC 51484 / DSM 6875 / VKM B-1610 / KT): plsX (Q1H161)
- Methylocella silvestris (strain DSM 15510 / CIP 108128 / LMG 27833 / NCIMB 13906 / BL2): plsX (B8ENB2)
- Methylococcus capsulatus (strain ATCC 33009 / NCIMB 11132 / Bath): plsX (Q606L2)
- Moorella thermoacetica (strain ATCC 39073 / JCM 9320): plsX (Q2RJX9)
- Moritella marina (Vibrio marinus): plsX (Q9RA35)
- Mycoplasma capricolum subsp. capricolum (strain California kid / ATCC 27343 / NCTC 10154): plsX (Q2SRZ9)
- Mycoplasma mobile (strain ATCC 43663 / 163K / NCTC 11711) (Mesomycoplasma mobile): plsX (Q6KHN2)
- Mycoplasma mycoides subsp. mycoides SC (strain CCUG 32753 / NCTC 10114 / PG1): plsX (Q6MTC8)
- Mycoplasmoides gallisepticum (strain R(low / passage 15 / clone 2)) (Mycoplasma gallisepticum): plsX (Q7NAZ1)
- Mycoplasmoides genitalium (strain ATCC 33530 / DSM 19775 / NCTC 10195 / G37) (Mycoplasma genitalium): plsX (Q49427)
- Mycoplasmoides pneumoniae (strain ATCC 29342 / M129 / Subtype 1) (Mycoplasma pneumoniae): plsX (P75232)
- Mycoplasmopsis agalactiae (strain NCTC 10123 / CIP 59.7 / PG2) (Mycoplasma agalactiae): plsX (A5IYM9)
- Mycoplasmopsis pulmonis (strain UAB CTIP) (Mycoplasma pulmonis): plsX (Q98R48)
- Myxococcus xanthus (strain DK1622): plsX (Q1D339)
- Neisseria gonorrhoeae (strain ATCC 700825 / FA 1090): plsX (Q5F4X3)
- Neisseria meningitidis serogroup A / serotype 4A (strain DSM 15465 / Z2491): plsX (Q9JW54)
- Neisseria meningitidis serogroup B (strain ATCC BAA-335 / MC58): plsX (Q9JXR8)
- Neisseria meningitidis serogroup C / serotype 2a (strain ATCC 700532 / DSM 15464 / FAM18): plsX (A1KRZ2)
- Nitratidesulfovibrio vulgaris (strain ATCC 29579 / DSM 644 / CCUG 34227 / NCIMB 8303 / VKM B-1760 / Hildenborough) (Desulfovibrio vulgaris): plsX (Q72CS5)
- Nitratidesulfovibrio vulgaris (strain DP4) (Desulfovibrio vulgaris): plsX (A1VEK0)
- Nitratiruptor sp. (strain SB155-2): plsX (A6Q203)
- Nitrobacter hamburgensis (strain DSM 10229 / NCIMB 13809 / X14): plsX (Q1QMZ1)
- Nitrobacter winogradskyi (strain ATCC 25391 / DSM 10237 / CIP 104748 / NCIMB 11846 / Nb-255): plsX (Q3SSS4)
- Nitrosococcus oceani (strain ATCC 19707 / BCRC 17464 / JCM 30415 / NCIMB 11848 / C-107): plsX (Q3JAK6)
- Nitrosomonas europaea (strain ATCC 19718 / CIP 103999 / KCTC 2705 / NBRC 14298): plsX (Q82U61)
- Nitrosomonas eutropha (strain DSM 101675 / C91 / Nm57): plsX (Q0AIS3)
- Nitrosospira multiformis (strain ATCC 25196 / NCIMB 11849 / C 71): plsX (Q2YA47)
- Nostoc punctiforme (strain ATCC 29133 / PCC 73102): plsX (B2J3G9)
- Nostoc sp. (strain PCC 7120 / SAG 25.82 / UTEX 2576): plsX (Q8Z063)
- Novosphingobium aromaticivorans (strain ATCC 700278 / DSM 12444 / CCUG 56034 / CIP 105152 / NBRC 16084 / F199): plsX (Q2G5S0)
- Oceanobacillus iheyensis (strain DSM 14371 / CIP 107618 / JCM 11309 / KCTC 3954 / HTE831): plsX (Q8ER09)
- Oenococcus oeni (strain ATCC BAA-331 / PSU-1): plsX (Q04GL5)
- Oleidesulfovibrio alaskensis (strain ATCC BAA-1058 / DSM 17464 / G20) (Desulfovibrio alaskensis): plsX (Q30YM2)
- Onion yellows phytoplasma (strain OY-M): plsX (Q6YPW8)
- Paraburkholderia phymatum (strain DSM 17167 / CIP 108236 / LMG 21445 / STM815) (Burkholderia phymatum): plsX (B2JFI8)
- Paraburkholderia phytofirmans (strain DSM 17436 / LMG 22146 / PsJN) (Burkholderia phytofirmans): plsX (B2T5U3)
- Paraburkholderia xenovorans (strain LB400): plsX (Q13VL4)
- Paracidovorax citrulli (strain AAC00-1) (Acidovorax citrulli): plsX (A1TLD6)
- Paracoccus denitrificans (strain Pd 1222): plsX (A1B363)
- Paramagnetospirillum magneticum (strain ATCC 700264 / AMB-1) (Magnetospirillum magneticum): plsX (Q2W4R8)
- Parasynechococcus marenigrum (strain WH8102): plsX (Q7U428)
- Parvibaculum lavamentivorans (strain DS-1 / DSM 13023 / NCIMB 13966): plsX (A7HX96)
- Pasteurella multocida (strain Pm70): plsX (P57976)
- Pectobacterium atrosepticum (strain SCRI 1043 / ATCC BAA-672) (Erwinia carotovora subsp. atroseptica): plsX (Q6D691)
- Pectobacterium carotovorum subsp. carotovorum (strain PC1): plsX (C6DKT6)
- Pediococcus pentosaceus (strain ATCC 25745 / CCUG 21536 / LMG 10740 / 183-1w): plsX (Q03FX2)
- Pelagibacter ubique (strain HTCC1062): plsX (Q4FLU6)
- Pelobacter propionicus (strain DSM 2379 / NBRC 103807 / OttBd1): plsX (A1APT3)
- Pelotomaculum thermopropionicum (strain DSM 13744 / JCM 10971 / SI): plsX (A5D1F0)
- Petrotoga mobilis (strain DSM 10674 / SJ95): plsX (A9BGV3)
- Phenylobacterium zucineum (strain HLK1): plsX (B4RB20)
- Photobacterium profundum (strain SS9): plsX (Q6LSX3)
- Photorhabdus laumondii subsp. laumondii (strain DSM 15139 / CIP 105565 / TT01) (Photorhabdus luminescens subsp. laumondii): plsX (Q7N383)
- Picosynechococcus sp. (strain ATCC 27264 / PCC 7002 / PR-6) (Agmenellum quadruplicatum): plsX (B1XPH6)
- Polaromonas naphthalenivorans (strain CJ2): plsX (A1VRU8)
- Polaromonas sp. (strain JS666 / ATCC BAA-500): plsX (Q126I7)
- Polynucleobacter asymbioticus (strain DSM 18221 / CIP 109841 / QLW-P1DMWA-1) (Polynucleobacter necessarius subsp. asymbioticus): plsX (A4SVV3)
- Polynucleobacter necessarius subsp. necessarius (strain STIR1): plsX (B1XTK5)
- Prochlorococcus marinus (strain MIT 9313): plsX (Q7V4F7)
- Prochlorococcus marinus (strain SARG / CCMP1375 / SS120): plsX (Q7VE56)
- Prochlorococcus marinus subsp. pastoris (strain CCMP1986 / NIES-2087 / MED4): plsX (Q7V3E1)
- Proteus mirabilis (strain HI4320): plsX (B4ETC6)
- Protochlamydia amoebophila (strain UWE25): plsX (Q6MBL1)
- Pseudoalteromonas atlantica (strain T6c / ATCC BAA-1087): plsX (Q15TZ5)
- Pseudoalteromonas translucida (strain TAC 125): plsX (Q3IHD8)
- Pseudomonas aeruginosa (strain ATCC 15692 / DSM 22644 / CIP 104116 / JCM 14847 / LMG 12228 / 1C / PRS 101 / PAO1): plsX (Q9HZN5)
- Pseudomonas aeruginosa (strain UCBPP-PA14): plsX (Q02PD2)
- Pseudomonas entomophila (strain DSM 28517 / CCUG 61470 / CECT 7985 / L48): plsX (Q1ICY9)
- Pseudomonas fluorescens (strain ATCC BAA-477 / NRRL B-23932 / Pf-5): plsX (Q4KFR9)
- Pseudomonas fluorescens (strain Pf0-1): plsX (Q3K8K8)
- Pseudomonas fluorescens (strain SBW25): plsX (C3K0N6)
- Pseudomonas paraeruginosa (strain DSM 24068 / PA7) (Pseudomonas aeruginosa (strain PA7)): plsX (A6V3C9)
- Pseudomonas putida (strain ATCC 47054 / DSM 6125 / CFBP 8728 / NCIMB 11950 / KT2440): plsX (Q88LL8)
- Pseudomonas putida (strain ATCC 700007 / DSM 6899 / JCM 31910 / BCRC 17059 / LMG 24140 / F1): plsX (A5W716)
- Pseudomonas putida (strain GB-1): plsX (B0KF53)
- Pseudomonas savastanoi pv. phaseolicola (strain 1448A / Race 6) (Pseudomonas syringae pv. phaseolicola (strain 1448A / Race 6)): plsX (Q48L43)
- Pseudomonas syringae pv. syringae (strain B728a): plsX (Q4ZVX9)
- Pseudomonas syringae pv. tomato (strain ATCC BAA-871 / DC3000): plsX (Q87YG5)
- Pseudothermotoga lettingae (strain ATCC BAA-301 / DSM 14385 / NBRC 107922 / TMO) (Thermotoga lettingae): plsX (A8F8G4)
- Psychromonas ingrahamii (strain DSM 17664 / CCUG 51855 / 37): plsX (A1STW0)
- Ralstonia nicotianae (strain ATCC BAA-1114 / GMI1000) (Ralstonia solanacearum): plsX (Q8Y0J5)
- Ralstonia pickettii (strain 12J): plsX (B2U967)
- Rhizobium etli (strain ATCC 51251 / DSM 11541 / JCM 21823 / NBRC 15573 / CFN 42): plsX (Q2KA02)
- Rhizobium johnstonii (strain DSM 114642 / LMG 32736 / 3841) (Rhizobium leguminosarum bv. viciae): plsX (Q1MIS7)
- Rhizobium leguminosarum bv. trifolii (strain WSM2304): plsX (B5ZXV7)
- Rhizobium meliloti (strain 1021) (Ensifer meliloti) (Sinorhizobium meliloti): plsX (Q92QT5)
- Rhizobium rhizogenes (strain K84 / ATCC BAA-868) (Agrobacterium radiobacter): plsX (B9JCY8)
- Rhizorhabdus wittichii (strain DSM 6014 / CCUG 31198 / JCM 15750 / NBRC 105917 / EY 4224 / RW1) (Sphingomonas wittichii): plsX (A5VC85)
- Rhodobacter capsulatus (Rhodopseudomonas capsulata): plsX (P30789)
- Rhodopseudomonas palustris (strain ATCC BAA-98 / CGA009): plsX (Q6N678)
- Rhodopseudomonas palustris (strain BisA53): plsX (Q07MS2)
- Rhodopseudomonas palustris (strain BisB18): plsX (Q214G2)
- Rhodopseudomonas palustris (strain BisB5): plsX (Q136S5)
- Rhodopseudomonas palustris (strain HaA2): plsX (Q2IWQ9)
- Rhodopseudomonas palustris (strain TIE-1): plsX (B3QJL9)
- Rhodospirillum centenum (strain ATCC 51521 / SW): plsX (B6IMR6)
- Rhodospirillum rubrum (strain ATCC 11170 / ATH 1.1.1 / DSM 467 / LMG 4362 / NCIMB 8255 / S1): plsX (Q2RTS9)
- Roseobacter denitrificans (strain ATCC 33942 / OCh 114) (Erythrobacter sp. (strain OCh 114)) (Roseobacter denitrificans): plsX (Q164D0)
- Rubrobacter xylanophilus (strain DSM 9941 / JCM 11954 / NBRC 16129 / PRD-1): plsX (Q1AW88)
- Ruegeria pomeroyi (strain ATCC 700808 / DSM 15171 / DSS-3) (Silicibacter pomeroyi): plsX (Q5LQJ6)
- Ruegeria sp. (strain TM1040) (Silicibacter sp.): plsX (Q1GI68)
- Ruthia magnifica subsp. Calyptogena magnifica: plsX (A1AWD3)
- Saccharophagus degradans (strain 2-40 / ATCC 43961 / DSM 17024): plsX (Q21K90)
- Salinibacter ruber (strain DSM 13855 / M31): plsX (Q2S6I5)
- Salmonella agona (strain SL483): plsX (B5F915)
- Salmonella choleraesuis (strain SC-B67): plsX (Q57QG5)
- Salmonella dublin (strain CT_02021853): plsX (B5FKB5)
- Salmonella heidelberg (strain SL476): plsX (B4TFG7)
- Salmonella newport (strain SL254): plsX (B4T324)
- Salmonella paratyphi A (strain ATCC 9150 / SARB42): plsX (Q5PGU0)
- Salmonella schwarzengrund (strain CVM19633): plsX (B4TTF6)
- Salmonella typhi: plsX (P0A260)
- Salmonella typhimurium (strain LT2 / SGSC1412 / ATCC 700720): plsX (P0A259)
- Serratia proteamaculans (strain 568): plsX (A8GD16)
- Shewanella amazonensis (strain ATCC BAA-1098 / SB2B): plsX (A1S732)
- Shewanella baltica (strain OS155 / ATCC BAA-1091): plsX (A3D3B2)
- Shewanella baltica (strain OS185): plsX (A6WM17)
- Shewanella baltica (strain OS195): plsX (A9KXI8)
- Shewanella baltica (strain OS223): plsX (B8EF23)
- Shewanella denitrificans (strain OS217 / ATCC BAA-1090 / DSM 15013): plsX (Q12LV0)
- Shewanella frigidimarina (strain NCIMB 400): plsX (Q084G8)
- Shewanella halifaxensis (strain HAW-EB4): plsX (B0TQU4)
- Shewanella loihica (strain ATCC BAA-1088 / PV-4): plsX (A3QDB9)
- Shewanella oneidensis (strain ATCC 700550 / JCM 31522 / CIP 106686 / LMG 19005 / NCIMB 14063 / MR-1): plsX (Q8EDH0)
- Shewanella pealeana (strain ATCC 700345 / ANG-SQ1): plsX (A8H5I0)
- Shewanella piezotolerans (strain WP3 / JCM 13877): plsX (B8CR94)
- Shewanella putrefaciens (strain CN-32 / ATCC BAA-453): plsX (A4Y5S1)
- Shewanella sediminis (strain HAW-EB3): plsX (A8FWL1)
- Shewanella sp. (strain ANA-3): plsX (A0KYB9)
- Shewanella sp. (strain MR-4): plsX (Q0HHJ7)
- Shewanella sp. (strain MR-7): plsX (Q0HTV1)
- Shewanella sp. (strain W3-18-1): plsX (A1RKS2)
- Shewanella woodyi (strain ATCC 51908 / MS32): plsX (B1KRB6)
- Shigella boydii serotype 18 (strain CDC 3083-94 / BS512): plsX (B2U531)
- Shigella boydii serotype 4 (strain Sb227): plsX (Q31ZE5)
- Shigella dysenteriae serotype 1 (strain Sd197): plsX (Q32EV0)
- Shigella flexneri: plsX (Q83RS9)
- Shigella flexneri serotype 5b (strain 8401): plsX (Q0T5U6)
- Shigella sonnei (strain Ss046): plsX (Q3Z327)
- Shouchella clausii (strain KSM-K16) (Alkalihalobacillus clausii): plsX (Q5WFM2)
- Sinorhizobium fredii (strain NBRC 101917 / NGR234): plsX (C3M9J5)
- Sinorhizobium medicae (strain WSM419) (Ensifer medicae): plsX (A6U7Q4)
- Sodalis glossinidius (strain morsitans): plsX (Q2NU43)
- Solibacter usitatus (strain Ellin6076): plsX (Q01RP2)
- Sphingopyxis alaskensis (strain DSM 13593 / LMG 18877 / RB2256) (Sphingomonas alaskensis): plsX (Q1GT89)
- Staphylococcus aureus (strain COL): plsX (Q5HGK4)
- Staphylococcus aureus (strain JH1): plsX (A6U148)
- Staphylococcus aureus (strain JH9): plsX (A5ISB4)
- Staphylococcus aureus (strain MRSA252): plsX (Q6GHK6)
- Staphylococcus aureus (strain MSSA476): plsX (Q6G9Y4)
- Staphylococcus aureus (strain MW2): plsX (Q8NX10)
- Staphylococcus aureus (strain Mu3 / ATCC 700698): plsX (A7X1J3)
- Staphylococcus aureus (strain Mu50 / ATCC 700699): plsX (P65738)
- Staphylococcus aureus (strain N315): plsX (P65739)
- Staphylococcus aureus (strain NCTC 8325 / PS 47): plsX (Q2FZ55)
- Staphylococcus aureus (strain Newman): plsX (A6QGC9)
- Staphylococcus aureus (strain USA300 / TCH1516): plsX (A8Z3R4)
- Staphylococcus aureus (strain USA300): plsX (Q2FHK9)
- Staphylococcus aureus (strain bovine RF122 / ET3-1): plsX (Q2YXI7)
- Staphylococcus carnosus (strain TM300): plsX (B9DPK2)
- Staphylococcus epidermidis (strain ATCC 12228 / FDA PCI 1200): plsX (Q8CPI5)
- Staphylococcus epidermidis (strain ATCC 35984 / DSM 28319 / BCRC 17069 / CCUG 31568 / BM 3577 / RP62A): plsX (Q5HPW2)
- Staphylococcus haemolyticus (strain JCSC1435): plsX (Q4L5T1)
- Staphylococcus saprophyticus subsp. saprophyticus (strain ATCC 15305 / DSM 20229 / NCIMB 8711 / NCTC 7292 / S-41): plsX (Q49X13)
- Streptococcus agalactiae serotype III (strain NEM316): plsX (P65740)
- Streptococcus agalactiae serotype Ia (strain ATCC 27591 / A909 / CDC SS700): plsX (Q3K405)
- Streptococcus agalactiae serotype V (strain ATCC BAA-611 / 2603 V/R): plsX (P65741)
- Streptococcus equi subsp. equi (strain 4047): plsX (C0MAG0)
- Streptococcus equi subsp. zooepidemicus (strain H70): plsX (C0MC99)
- Streptococcus equi subsp. zooepidemicus (strain MGCS10565): plsX (B4U5G7)
- Streptococcus gordonii (strain Challis / ATCC 35105 / BCRC 15272 / CH1 / DL1 / V288): plsX (A8AU94)
- Streptococcus mutans serotype c (strain ATCC 700610 / UA159): plsX (Q8DWL9)
- Streptococcus pneumoniae (strain 70585): plsX (C1C9T4)
- Streptococcus pneumoniae (strain ATCC 700669 / Spain 23F-1): plsX (B8ZJM1)
- Streptococcus pneumoniae (strain ATCC BAA-255 / R6): plsX (Q8DRN3)
- Streptococcus pneumoniae (strain CGSP14): plsX (B2IR27)
- Streptococcus pneumoniae (strain Hungary19A-6): plsX (B1I7I7)
- Streptococcus pneumoniae (strain JJA): plsX (C1CHD4)
- Streptococcus pneumoniae (strain P1031): plsX (C1CHU8)
- Streptococcus pneumoniae (strain Taiwan19F-14): plsX (C1CNR5)
- Streptococcus pneumoniae serotype 19F (strain G54): plsX (B5E5I6)
- Streptococcus pneumoniae serotype 2 (strain D39 / NCTC 7466): plsX (Q04N31)
- Streptococcus pneumoniae serotype 4 (strain ATCC BAA-334 / TIGR4): plsX (Q97TA6)
- Streptococcus pyogenes serotype M1: plsX (P65742)
- Streptococcus pyogenes serotype M12 (strain MGAS2096): plsX (Q1JE85)
- Streptococcus pyogenes serotype M12 (strain MGAS9429): plsX (Q1JP41)
- Streptococcus pyogenes serotype M18 (strain MGAS8232): plsX (Q8P317)
- Streptococcus pyogenes serotype M2 (strain MGAS10270): plsX (Q1JJ88)
- Streptococcus pyogenes serotype M28 (strain MGAS6180): plsX (Q48VX8)
- Streptococcus pyogenes serotype M3 (strain ATCC BAA-595 / MGAS315): plsX (P0DD08)
- Streptococcus pyogenes serotype M3 (strain SSI-1): plsX (P0DD09)
- Streptococcus pyogenes serotype M4 (strain MGAS10750): plsX (Q1J941)
- Streptococcus pyogenes serotype M49 (strain NZ131): plsX (B5XJ13)
- Streptococcus pyogenes serotype M5 (strain Manfredo): plsX (A2RBZ0)
- Streptococcus pyogenes serotype M6 (strain ATCC BAA-946 / MGAS10394): plsX (Q5XEF9)
- Streptococcus sanguinis (strain SK36): plsX (A3CJY9)
- Streptococcus suis (strain 05ZYH33): plsX (A4VSA7)
- Streptococcus suis (strain 98HAH33): plsX (A4VYJ8)
- Streptococcus thermophilus (strain ATCC BAA-250 / LMG 18311): plsX (Q5M6K0)
- Streptococcus thermophilus (strain ATCC BAA-491 / LMD-9): plsX (Q03N03)
- Streptococcus thermophilus (strain CNRZ 1066): plsX (Q5M208)
- Streptococcus uberis (strain ATCC BAA-854 / 0140J): plsX (B9DSQ9)
- Stutzerimonas stutzeri (strain A1501) (Pseudomonas stutzeri): plsX (A4VMS3)
- Sulfurimonas denitrificans (strain ATCC 33889 / DSM 1251) (Thiomicrospira denitrificans (strain ATCC 33889 / DSM 1251)): plsX (Q30PN5)
- Sulfurovum sp. (strain NBC37-1): plsX (A6QBY1)
- Symbiobacterium thermophilum (strain DSM 24528 / JCM 14929 / IAM 14863 / T): plsX (Q67PG1)
- Synechococcus elongatus (strain ATCC 33912 / PCC 7942 / FACHB-805) (Anacystis nidulans R2): plsX (Q31N85)
- Synechococcus sp. (strain ATCC 27144 / PCC 6301 / SAUG 1402/1) (Anacystis nidulans): plsX (Q5N5X4)
- Synechococcus sp. (strain JA-2-3B'a(2-13)) (Cyanobacteria bacterium Yellowstone B-Prime): plsX (Q2JJA1)
- Synechococcus sp. (strain JA-3-3Ab) (Cyanobacteria bacterium Yellowstone A-Prime): plsX (Q2JS89)
- Synechocystis sp. (strain ATCC 27184 / PCC 6803 / Kazusa): plsX (P73950)
- Syntrophobacter fumaroxidans (strain DSM 10017 / MPOB): plsX (A0LI09)
- Syntrophomonas wolfei subsp. wolfei (strain DSM 2245B / Goettingen): plsX (Q0AYW2)
- Syntrophotalea carbinolica (strain DSM 2380 / NBRC 103641 / GraBd1) (Pelobacter carbinolicus): plsX (Q3A4M6)
- Teredinibacter turnerae (strain ATCC 39867 / T7901): plsX (C5BU56)
- Thermoanaerobacter pseudethanolicus (strain ATCC 33223 / 39E) (Clostridium thermohydrosulfuricum): plsX (B0K9Y2)
- Thermoanaerobacter sp. (strain X514): plsX (B0K1W5)
- Thermoanaerobacterium thermosaccharolyticum (strain ATCC 7956 / DSM 571 / NCIMB 9385 / NCA 3814 / NCTC 13789 / WDCM 00135 / 2032) (Clostridium thermosaccharolyticum): plsX (O65984)
- Thermobifida fusca (strain YX): plsX (Q47TA8)
- Thermodesulfovibrio yellowstonii (strain ATCC 51303 / DSM 11347 / YP87): plsX (B5YG77)
- Thermosipho africanus (strain TCF52B): plsX (B7IGQ4)
- Thermosipho melanesiensis (strain DSM 12029 / CIP 104789 / BI429): plsX (A6LK88)
- Thermosynechococcus vestitus (strain NIES-2133 / IAM M-273 / BP-1): plsX (Q8DKL5)
- Thermotoga maritima (strain ATCC 43589 / DSM 3109 / JCM 10099 / NBRC 100826 / MSB8): plsX (Q9WXZ6)
- Thermotoga neapolitana (strain ATCC 49049 / DSM 4359 / NBRC 107923 / NS-E): plsX (B9K6Y2)
- Thermotoga petrophila (strain ATCC BAA-488 / DSM 13995 / JCM 10881 / RKU-1): plsX (A5IKS2)
- Thermus thermophilus (strain ATCC 27634 / DSM 579 / HB8): plsX (Q5SHI4)
- Thermus thermophilus (strain ATCC BAA-163 / DSM 7039 / HB27): plsX (Q72HV0)
- Thiobacillus denitrificans (strain ATCC 25259 / T1): plsX (Q3SIM3)
- Tolumonas auensis (strain DSM 9187 / NBRC 110442 / TA 4): plsX (C4L8E8)
- Trichlorobacter lovleyi (strain ATCC BAA-1151 / DSM 17278 / SZ) (Geobacter lovleyi): plsX (B3E2J9)
- Trichodesmium erythraeum (strain IMS101): plsX (Q114K1)
- Trichormus variabilis (strain ATCC 29413 / PCC 7937) (Anabaena variabilis): plsX (Q3M9J5)
- Ureaplasma parvum serovar 3 (strain ATCC 27815 / 27 / NCTC 11736): plsX (B1AIJ3)
- Ureaplasma parvum serovar 3 (strain ATCC 700970): plsX (Q9PQT7)
- Ureaplasma urealyticum serovar 10 (strain ATCC 33699 / Western): plsX (B5ZB12)
- Verminephrobacter eiseniae (strain EF01-2): plsX (A1WMX6)
- Vesicomyosocius okutanii subsp. Calyptogena okutanii (strain HA): plsX (A5CWU8)
- Vibrio atlanticus (strain LGP32) (Vibrio splendidus (strain Mel32)): plsX (B7VLY0)
- Vibrio campbellii (strain ATCC BAA-1116): plsX (A7MZU7)
- Vibrio cholerae serotype O1 (strain ATCC 39315 / El Tor Inaba N16961): plsX (Q9KQH4)
- Vibrio cholerae serotype O1 (strain ATCC 39541 / Classical Ogawa 395 / O395): plsX (A5F6P0)
- Vibrio cholerae serotype O1 (strain M66-2): plsX (C3LNX5)
- Vibrio parahaemolyticus serotype O3:K6 (strain RIMD 2210633): plsX (Q87N19)
- Vibrio vulnificus (strain CMCP6): plsX (Q8D8G5)
- Vibrio vulnificus (strain YJ016): plsX (Q7MM01)
- Wolbachia pipientis subsp. Culex pipiens (strain wPip): plsX (B3CML2)
- Wolbachia pipientis wMel: plsX (Q73GG8)
- Wolbachia sp. subsp. Brugia malayi (strain TRS): plsX (Q5GS21)
- Wolbachia sp. subsp. Drosophila simulans (strain wRi): plsX (C0R408)
- Wolinella succinogenes (strain ATCC 29543 / DSM 1740 / CCUG 13145 / JCM 31913 / LMG 7466 / NCTC 11488 / FDC 602W) (Vibrio succinogenes): plsX (Q7M7Z4)
- Xanthobacter versatilis: plsX (A7INL1)
- Yersinia enterocolitica serotype O:8 / biotype 1B (strain NCTC 13174 / 8081): plsX (A1JN63)
- Yersinia pestis: plsX (Q8ZFT8)
- Yersinia pestis (strain Pestoides F): plsX (A4TLS4)
- Yersinia pestis bv. Antiqua (strain Angola): plsX (A9R3P9)
- Yersinia pestis bv. Antiqua (strain Antiqua): plsX (Q1C6M7)
- Yersinia pestis bv. Antiqua (strain Nepal516): plsX (Q1CI18)
- Yersinia pseudotuberculosis serotype I (strain IP32953): plsX (Q669L0)
- Yersinia pseudotuberculosis serotype IB (strain PB1/+): plsX (B2K759)
- Yersinia pseudotuberculosis serotype O:1b (strain IP 31758): plsX (A7FH24)
- Yersinia pseudotuberculosis serotype O:3 (strain YPIII): plsX (B1JHI2)
- Zymomonas mobilis subsp. mobilis (strain ATCC 31821 / ZM4 / CP4): plsX (Q5NL86)
